MNXR172202: aklavinone 7-L-rhodosaminyltransferase

Reaction: 4-Amino-2-deoxyrhamnosyl-aklavinone + dTDP = dTDP-4-amino-2-deoxyrhamnose + aklavinone
Not balanced or not checked.
Compounds:
- 4-Amino-2-deoxyrhamnosyl-aklavinone (MNXM1099681; sabiorkM:30111)
- dTDP (MNXM152; chebi:58369), C10H13N2O11P2, charge -3, SMILES CC1=CN([C@H]2C[C@H](O)[C@@H](COP(=O)([O-])OP(=O)([O-])[O-])O2)C(=O)NC1=O
- dTDP-4-amino-2-deoxyrhamnose (MNXM1099682; sabiorkM:30112)
- aklavinone (MNXM6156; chebi:31181), C22H20O8, charge 0, SMILES CC[C@@]1(O)C[C@H](O)C2=C(C=C3C(=O)C4=C(C(=O)C3=C2O)C(O)=CC=C4)[C@H]1C(=O)OC
EC numbers: 2.4.1.326 (aklavinone 7-L-rhodosaminyltransferase)

The same reaction in each source database:
- SABIO-RK 14314: Aklavinone + dTDP-4-amino-2-deoxyrhamnose = dTDP + 4-Amino-2-deoxyrhamnosyl-aklavinone
